Text mining of the figure suggests these Caenorhabditis elegans genes: egl-15, soc-1, sem-5, sos-1, let-60, ptp-2, mek-2, mpk-1

Caption: Model of C. elegans EGL-15/FGFR signaling. EGL-15 activation leads to the phosphorylation of SOC-1 on tyrosine 408; this event triggers PTP-2 recruitment and/or activation. In addition, EGL-15 activates the canonical SEM-5/SOS-1/RAS/MAPK pathway. Potential targets of the SOC-1/PTP-2 cassette and/or its role in modulating activity of the RAS/MAPK cascade are indicated by dashed lines. Precisely how activation of EGL-15 triggers SOC-1 and SEM-5 to participate in EGL-15 signal transduction remains unresolved (indicated by dashed lines from the receptor).
Paper: The Caenorhabditis elegans EGL-15 Signaling Pathway Implicates  a DOS-Like Multisubstrate Adaptor Protein in Fibroblast  Growth Factor Signal Transduction. Jennifer L. Schutzman, et al. Mol Cell Biol. 2001 Dec;21(23):8104-8116. PMC99976, F7
Pathway figure: EGL-15/FGFR signaling pathway
